Queuine tRNA-ribosyltransferase (tgt, PA3823); also called Guanine insertion enzyme, tRNA-guanine transglycosylase

Organism: Pseudomonas aeruginosa PAO1
General function: Involved in queuine tRNA-ribosyltransferase activity
Specific function: Exchanges the guanine residue with 7-aminomethyl-7- deazaguanine in tRNAs with GU(N) anticodons (tRNA-Asp, -Asn, -His and -Tyr). After this exchange, a cyclopentendiol moiety is attached to the 7-aminomethyl group of 7-deazaguanine, resulting in the hypermodified nucleoside queuosine (Q) (7-(((4,5-cis- dihydroxy-2-cyclopenten-1-yl)amino)methyl)-7-deazaguanosine)

Reactions:
7-Aminomethyl-7-carbaguanine + tRNA guanine => 7-aminomethyl-7-deazaguanosine34 in tRNA + Guanine
Guanine(34) in tRNA + Queuine => queuosine(34) in tRNA + Guanine
Guanine(34) in tRNA + 7-Aminomethyl-7-carbaguanine => 7-aminomethyl-7-carbaguanine(34) in tRNA + Guanine
Guanine34-in-tRNAs + preQ1 => tRNA-with-7-aminomethyl-7-deazaguanine + Guanine

Metabolites:
7-Aminomethyl-7-carbaguanine; Guanine; Queuine

Gene Ontology:
Function: catalytic activity; queuine tRNA-ribosyltransferase activity; transferase activity; transferase activity, transferring glycosyl groups; transferase activity, transferring pentosyl groups
Process: cellular macromolecule metabolic process; macromolecule metabolic process; metabolic process; ncRNA metabolic process; queuosine biosynthetic process; RNA metabolic process; tRNA metabolic process; tRNA modification; tRNA processing